# T-box(Met) regulon

Organism: Clostridium novyi NT
Source: RegPrecise 3
Regulator type: RNA regulatory element
Size: 1 genes in 1 operons
Method: comparative genomics reconstruction; positions are relative to the first gene's start codon

Regulated operons:
Operon metS
  Element: AGAAAATGCAGTGAA... at -330 (score 66.3)
  metS (NT01CX_0697): Methionyl-tRNA synthetase (EC 6.1.1.10)

Biological process: Amino acid metabolism
Effector: Met-tRNA
Regulator family: RF00230
Regulog: T-box(Met) - Clostridiaceae
